Curated chemical-gene interactions, Comparative Toxicogenomics Database
Organism: Mus musculus

Interactions in context:
- the compound inhibits the reaction [Zymosan results in increased expression of NOS2 protein] (PMID 11134894)
- the compound inhibits the reaction [Zymosan results in increased expression of TNF protein] (PMID 11134894)

Compound: 4-dimethylamino-3',4'-dimethoxychalcone (MeSH C418965)
